methanandamide
Homo sapiens, Comparative Toxicogenomics Database, MeSH C088155

Methanandamide results in increased expression of protein:
- MMP1, MMP3, MMP9, TIMP1 (PMID 16330497)
- F3 (PMID 27556861)
- HMOX1 (PMID 33076330)
- NGF (PMID 12834810)
- PTGS2 (PMID 11527419)
- TGFB1 (PMID 11779138)

Methanandamide results in increased expression of mRNA:
- MMP1, MMP3, MMP9, TIMP1 (PMID 16330497)
- ICAM1 (PMID 22198381)
- PTGS2 (PMID 11527419)

Methanandamide results in increased phosphorylation of protein:
- MAPK1, MAPK3 (PMID 11527419)
- AKT1 (PMID 12834810)

Methanandamide results in decreased activity of protein:
- BDKRB1 (PMID 19022239)

Methanandamide results in decreased expression of protein:
- MMP2 (PMID 18159069)

Methanandamide results in increased localization of protein:
- RAF1 (PMID 12834810)

Interactions in context:
- 2-(4-morpholinyl)-8-phenyl-4H-1-benzopyran-4-one inhibits the reaction [methanandamide results in increased phosphorylation of AKT1 protein] (PMID 12834810)
- Rimonabant inhibits the reaction [methanandamide results in increased phosphorylation of AKT1 protein] (PMID 12834810)
- SR 144528 inhibits the reaction [methanandamide results in increased phosphorylation of AKT1 protein] (PMID 12834810)
- [bafilomycin A1 co-treated with methanandamide] results in increased cleavage of CASP3 protein (PMID 33076330)
- tin protoporphyrin IX inhibits the reaction [[bafilomycin A1 co-treated with methanandamide] results in increased cleavage of CASP3 protein] (PMID 33076330)
- [AM 251 co-treated with iodopravadoline] promotes the reaction [methanandamide promotes the reaction [IL1B protein results in increased expression of and results in increased activity of F3 protein]] (PMID 27556861)
- capsazepine promotes the reaction [methanandamide promotes the reaction [IL1B protein results in increased expression of and results in increased activity of F3 protein]] (PMID 27556861)
- iodopravadoline promotes the reaction [methanandamide promotes the reaction [IL1B protein results in increased expression of and results in increased activity of F3 protein]] (PMID 27556861)
- methanandamide promotes the reaction [IL1B protein results in increased expression of F3 protein] (PMID 27556861)
- [bafilomycin A1 co-treated with methanandamide] results in increased expression of HMOX1 protein (PMID 33076330)
- ICAM1 mutant form inhibits the reaction [methanandamide results in increased expression of TIMP1 protein] (PMID 22198381)
- IL1B promotes the reaction [methanandamide results in increased expression of PTGS2 mRNA] (PMID 11527419)
- 2-(4-morpholinyl)-8-phenyl-4H-1-benzopyran-4-one inhibits the reaction [methanandamide results in increased phosphorylation of MAPK1 protein] (PMID 12834810)
- AM 251 inhibits the reaction [methanandamide results in increased phosphorylation of MAPK1 protein] (PMID 18159069)
- AM 281 inhibits the reaction [[JHW 015 co-treated with methanandamide] results in increased phosphorylation of MAPK1 protein] (PMID 17041005)
- iodopravadoline inhibits the reaction [methanandamide results in increased phosphorylation of MAPK1 protein] (PMID 18159069)
- [JHW 015 co-treated with methanandamide] results in increased phosphorylation of MAPK1 protein (PMID 17041005)
- Rimonabant inhibits the reaction [methanandamide results in increased phosphorylation of MAPK1 protein] (PMID 12834810)
- SR 144528 inhibits the reaction [methanandamide results in increased phosphorylation of MAPK1 protein] (PMID 12834810)
- 2-(4-morpholinyl)-8-phenyl-4H-1-benzopyran-4-one inhibits the reaction [methanandamide results in increased phosphorylation of MAPK3 protein] (PMID 12834810)
- AM 251 inhibits the reaction [methanandamide results in increased phosphorylation of MAPK3 protein] (PMID 18159069)
- iodopravadoline inhibits the reaction [methanandamide results in increased phosphorylation of MAPK3 protein] (PMID 18159069)
- Rimonabant inhibits the reaction [methanandamide results in increased phosphorylation of MAPK3 protein] (PMID 12834810)
- SR 144528 inhibits the reaction [methanandamide results in increased phosphorylation of MAPK3 protein] (PMID 12834810)
- N-(2-cyclohexyloxy-4-nitrophenyl)methanesulfonamide inhibits the reaction [methanandamide results in increased expression of MMP9 mRNA] (PMID 16330497)
- N-(2-cyclohexyloxy-4-nitrophenyl)methanesulfonamide inhibits the reaction [methanandamide results in increased expression of MMP9 protein] (PMID 16330497)
- 2-(4-morpholinyl)-8-phenyl-4H-1-benzopyran-4-one inhibits the reaction [methanandamide results in increased expression of NGF protein] (PMID 12834810)
- 2-(2-amino-3-methoxyphenyl)-4H-1-benzopyran-4-one inhibits the reaction [methanandamide results in increased expression of PTGS2 mRNA] (PMID 11527419, 16330497)
- 2-(2-amino-3-methoxyphenyl)-4H-1-benzopyran-4-one inhibits the reaction [[methanandamide results in increased expression of PTGS2 mRNA] which results in increased chemical synthesis of Dinoprostone] (PMID 11527419)
- [methanandamide results in increased expression of PTGS2 mRNA] which results in increased chemical synthesis of Dinoprostone (PMID 11527419)
- PTGS2 results in increased susceptibility to methanandamide (PMID 15361550)
- SB 203580 inhibits the reaction [methanandamide results in increased expression of PTGS2 mRNA] (PMID 11527419, 16330497)
- SB 203580 inhibits the reaction [[methanandamide results in increased expression of PTGS2 mRNA] which results in increased chemical synthesis of Dinoprostone] (PMID 11527419)
- 2-(4-morpholinyl)-8-phenyl-4H-1-benzopyran-4-one inhibits the reaction [methanandamide results in increased localization of RAF1 protein] (PMID 12834810)
- Rimonabant inhibits the reaction [methanandamide results in increased localization of RAF1 protein] (PMID 12834810)
- SR 144528 inhibits the reaction [methanandamide results in increased localization of RAF1 protein] (PMID 12834810)
- 2-(2-amino-3-methoxyphenyl)-4H-1-benzopyran-4-one inhibits the reaction [methanandamide results in increased expression of TIMP1 protein] (PMID 18159069)
- AM 251 inhibits the reaction [methanandamide results in increased expression of TIMP1 protein] (PMID 18159069)
- capsazepine inhibits the reaction [methanandamide results in increased expression of TIMP1 protein] (PMID 18159069)
- [iodopravadoline co-treated with AM 251] inhibits the reaction [methanandamide results in increased expression of TIMP1 protein] (PMID 18159069)
- iodopravadoline inhibits the reaction [methanandamide results in increased expression of TIMP1 protein] (PMID 18159069)
- N-(2-cyclohexyloxy-4-nitrophenyl)methanesulfonamide inhibits the reaction [methanandamide results in increased expression of TIMP1 mRNA] (PMID 16330497)
- N-(2-cyclohexyloxy-4-nitrophenyl)methanesulfonamide inhibits the reaction [methanandamide results in increased expression of TIMP1 protein] (PMID 16330497)
- SB 203580 inhibits the reaction [methanandamide results in increased expression of TIMP1 protein] (PMID 18159069)
- TIMP1 results in increased susceptibility to methanandamide (PMID 18159069)

Effects on cell and tissue processes:
- Celecoxib inhibits the reaction [methanandamide results in increased apoptotic DNA fragmentation], in Neuroglia, Cell Line, Tumor (PMID 15361550)
- methanandamide results in increased apoptotic DNA fragmentation, in Neuroglia, Cell Line, Tumor (PMID 15361550)
- PTGS2 mutant form inhibits the reaction [methanandamide results in increased apoptotic DNA fragmentation], in Neuroglia, Cell Line, Tumor (PMID 15361550)
- Celecoxib inhibits the reaction [methanandamide results in increased apoptotic process], in Neuroglia, Cell Line, Tumor (PMID 15361550)
- Diclofenac inhibits the reaction [methanandamide results in increased apoptotic process], in Neuroglia, Cell Line, Tumor (PMID 15361550)
- fumonisin B1 inhibits the reaction [methanandamide results in increased apoptotic process], in Neuroglia, Cell Line, Tumor (PMID 15361550)
- methanandamide results in increased apoptotic process, in Neuroglia, Cell Line, Tumor (PMID 15361550)
- N-(2-cyclohexyloxy-4-nitrophenyl)methanesulfonamide inhibits the reaction [methanandamide results in increased apoptotic process], in Neuroglia, Cell Line, Tumor (PMID 15361550)
- PTGS2 mutant form inhibits the reaction [methanandamide results in increased apoptotic process], in Neuroglia, Cell Line, Tumor (PMID 15361550)
- bafilomycin A1 inhibits the reaction [methanandamide results in increased cellular metabolic process], in Adipose Tissue, Mesenchymal Stem Cells, Cells, Cultured (PMID 33076330)
- methanandamide results in increased cellular metabolic process, in Adipose Tissue, Mesenchymal Stem Cells, Cells, Cultured (PMID 33076330)
